Curated lipid reactions of one Arabidopsis thaliana enzyme (SwissLipids):

1. NAD+ + 2-cis,4-trans-xanthoxin => NADH + H+ + (+)-abscisic aldehyde (RHEA:12549)
2. 2-trans,4-trans-xanthoxin + NAD+ => H+ + 2-trans-( )-abscisic aldehyde + NADH (RHEA:49313)

Name of this entry: ABA2 (Xanthoxin dehydrogenase, Q9C826), Arabidopsis thaliana.